Relations of Homo sapiens NT5M in Comparative Toxicogenomics Database, through Pathway Commons

NT5M is affected by 5-fluorouracil [PMID 19219653]; Arsenic [PMID 25304211]; N(alpha)-methyl-L-tryptophan [PMID 31054353]; Resveratrol [PMID 25436977]; Tenofovir [PMID 24205323]; all-trans-retinoic acid [PMID 33167477]; amiodarone [PMID 19774075]; benzo[a]pyrene [PMID 27901495]; cadmium atom [PMID 24376830]; cisplatin [PMID 27392435]; niclosamide [PMID 36318118]; paracetamol [PMID 29067470, 33387578]; valproic acid [PMID 29154799].